# GmuR regulon

Organism: Bacillus licheniformis DSM 13
Source: RegPrecise 3
Regulator type: Transcription factor
Regulation mode: repressor
Size: 6 genes in 1 operons
Method: comparative genomics reconstruction; positions are relative to the first gene's start codon

Regulated operons:
- gmuB-gmuA-gmuC-gmuC-gmuD-gmuR. Site: TAAATGTCTAGACATTTA at -79 (score 6.9). Genes: gmuB (BLi02564): Glucomannan-related PTS system, IIB component (EC 2.7.1.69); gmuA (BLi02563): Glucomannan-related PTS system, IIA component (EC 2.7.1.69); gmuC (BLi02562): Glucomannan-related PTS system, IIC component (EC 2.7.1.69); gmuC (BLi02561): Glucomannan-related PTS system, IIC component (EC 2.7.1.69); gmuD (BLi02560): 6-phospho-beta-glucosidase; gmuR (BLi02559): Transcriptional regulator of glucomannan utilization, GntR family.

Biological process: Glucomannan utilization
Regulator family: GntR/Others
Regulator locus tag: BLi02559
Regulog: GmuR - Bacillales
